Organism: Homo sapiens
Source: Surfaceome, functional category of intercellular communication
Parent category: transporter

Members (2):
SPNS2, SPNS3

Category: spinster